Pathway figure: Fgf7 and Fgf10 signaling via Fgfr2b controls proliferation versus chemotaxis, respectively
Paper: Walking along the Fibroblast Growth Factor 10 Route: A Key Pathway to Understand the Control and Regulation of Epithelial and Mesenchymal Cell-Lineage Formation during Lung Development and Repair after Injury. Elie El Agha, et al. Scientifica (Cairo). 2014;2014:538379. PMC4178922, Figure 2
Automatic matches of the figure's words to Homo sapiens gene names (unchecked): FGF7, FGF10, SH3BP4

Caption: Fgf7 and Fgf10 signaling via Fgfr2b controls proliferation versus chemotaxis, respectively. (a)–(c) Mesenchyme-free epithelium from E11.5 lungs was grown for 48 hours in Matrigel in absence (a) or presence of Fgf7 (b) or Fgf10 (c). Note the formation of a cyst-like structure with Fgf7 versus distinct primary and secondary bud formation with Fgf10. (d), (e) Proposed model for Fgf7 versus Fgf10 action via Fgfr2b according to []. (d) Fgf7 induces transient signaling and Fgfr2b degradation leading to proliferation. (e) Fgf10 leads to sustained signaling which is associated with Fgfr2b recycling, phosphorylation of Y734 of Fgfr2b, and recruitment of p85/p110/SH3bp4 complex leading to chemotaxis.
